Curated chemical-gene interactions, Comparative Toxicogenomics Database
Organism: Mus musculus

Effects on cell and tissue processes:
- the compound inhibits the reaction [[aristolochic acid I affects ATP metabolic process] which results in increased abundance of Adenosine Triphosphate], in Liver, Cell Line, Tumor, Intracellular Space (PMID 39426658)
- the compound inhibits the reaction [[aristolochic acid I affects mitochondrial calcium ion homeostasis] which results in increased abundance of Calcium], in Liver, Cell Line, Tumor, Mitochondria (PMID 39426658)
- the compound inhibits the reaction [aristolochic acid I affects regulation of mitochondrial membrane potential], in Liver, Cell Line, Tumor, Mitochondria (PMID 39426658)
- the compound inhibits the reaction [[aristolochic acid I results in increased superoxide anion generation] which results in increased abundance of Superoxides], in Liver, Cell Line, Tumor, Mitochondria (PMID 39426658)

Compound: Ru265 (MeSH C000726092)
